MNXR97012: Cystathionine g lyase

Reaction: 2-oxobutanoate (MNXM159) + NH4(+) (MNXM729302) + L-cysteine (MNXM738068) = L,L-cystathionine (MNXM319) + H2O (WATER)
Mass and charge balanced.
Compounds:
- 2-oxobutanoate (MNXM159; chebi:16763), C4H5O3, charge -1, SMILES CCC(=O)C(=O)[O-]
- NH4(+) (MNXM729302; chebi:28938), H4N, charge 1, SMILES [H][N+]([H])([H])[H]
- L-cysteine (MNXM738068; chebi:35235), C3H7NO2S, charge 0, SMILES [NH3+][C@@H](CS)C(=O)[O-]
- L,L-cystathionine (MNXM319; chebi:58161), C7H14N2O4S, charge 0, SMILES [NH3+][C@@H](CCSC[C@H]([NH3+])C(=O)[O-])C(=O)[O-]
- H2O (WATER; mnx:WATER), H2O, charge 0, SMILES [H]O[H]
EC numbers: 4.4.1.1 (cystathionine gamma-lyase)

The same reaction in each source database:
- BiGG CYSTGL (Cystathionine g lyase): 2-Oxobutanoate + L-Cysteine + Ammonium = L-Cystathionine + H2O H2O
- KEGG R01001 (L-cystathionine cysteine-lyase (deaminating; 2-oxobutanoate-forming)): L-Cystathionine + H2O <=> L-Cysteine + Ammonia + 2-Oxobutanoate
- MetaCyc RXN-15130: L-cystathionine + H2O => L-cysteine + 2-oxobutanoate + ammonium
- Rhea 14005: L,L-cystathionine + H2O = 2-oxobutanoate + L-cysteine + NH4(+)
- SABIO-RK 1294: H2O + L-Cystathionine = L-Cysteine + NH3 + 2-Oxobutyrate
- ModelSEED rxn30633 (CYSTAGLY-RXN; reac_249): H2O + L-Cystathionine = NH3 + L-Cysteine + 2-Oxobutyrate
- ModelSEED rxn44575: H2O + L-Cystathionine = L-Cysteine + 2-Oxobutyrate + NH4+
- VMH CYSTGL: Water + L-cystathionine => Ammonium + 2-Oxobutanoate + L-cysteine
